EC 3.4.21.48: cerevisin (BRENDA)
Reaction: Hydrolysis of proteins with broad specificity, and of Bz-Arg-OEt Ac-Tyr-OEt. Does not hydrolyse peptide amides
Class: Hydrolases > Acting on peptide bonds (peptidases) > Serine endopeptidases
Synonyms: baker's yeast proteinase, baker's yeast proteinase B, brewer's yeast proteinase, EC 3.4.22.9, PRB1, Proteinase B, Proteinase YSCB, proteinase, yeast B, yeast proteinase B, yeast proteinase yscB

Protein in Saccharomyces cerevisiae: Saccharomyces cerevisiae [Nowak 1989, Kominami 1981b, Fujishiro 1980, Maier 1979, Looze 1979, Sanada 1979, Lenney 1967, Hirsch.H.H.; Schiffer 1992, Rupp 1995, Larrinoa 1991, Moehle 1987, Nebes 1991]; Saccharomyces carlsbergensis; Saccharomyces cerevisiae [Kominami 1981a]; studied in [Holzer 1975, Schwencke 1981, Campbell 1995, Morozkina 2010, Perez 2010]; brewer's yeast [Felix 1966]; PBN1 (P25580) (Pbn1p, encoded by the PBN1 gene; BJ 5410) [Subramanian 2006]; cerevisin precursor, vacuolar protease B, encoded by the PRB1 gene; after disruption of proteinase B termed MT8-1/delta-PrB [Kato 2006]
Natural substrates and products in Saccharomyces cerevisiae: the enzyme is able to maintain viability under starvation [Rupp 1995]
Substrates and products in Saccharomyces cerevisiae: milk-clotting activity [Nowak 1989]; nitrated casein + H2O -> ? [Nowak 1989]; Azocoll + H2O -> ? [Kominami 1981a, Fujishiro 1980]; acetyl-Tyr ethyl ester + H2O -> acetyl-Tyr + ethanol [Kominami 1981b]; benzoyl-Arg ethyl ester + H2O -> benzoyl-Arg + ethanol [Kominami 1981b]; benzoyl-Arg p-nitroanilide + H2O -> benzoyl-Arg + 4-nitroaniline [Kominami 1981b]; benzoyl-Ile-Glu-Gly-Arg p-nitroanilide + H2O -> benzoyl-Ile-Glu-Gly-Arg + p-nitroaniline [Kominami 1981b]; benzoyl-Tyr ethyl ester + H2O -> benzoyl-Tyr + ethanol [Kominami 1981b]; benzoyl-Tyr p-nitroanilide + H2O -> benzoyl-Tyr + 4-nitroaniline [Kominami 1981b]; Leu-Trp-Met-Arg-Phe-Ala + H2O -> ? (preferential attack at Trp-Met) [Kominami 1981b]; oxidized insulin B chain + H2O -> ? (initial rapid cleavage step at Leu15-Tyr16 and Phe24-Phe25, slower hydrolysis at Gln4-His5, Leu11-Val12, Tyr16-Leu17, Leu17-Val18 and Arg22-Gly23 and Phe25-Tyr26) [Kominami 1981b]; Acid-denatured hemoglobin + H2O -> ? [Fujishiro 1980]; hide powder azure + H2O -> ? [Fujishiro 1980]; the enzyme inactivates 6-phosphogluconate dehydrogenase and uricase [Fujishiro 1980, Sanada 1979]; Benzyloxycarbonyl-Ala-Phe-NH2 + H2O -> ? [Felix 1966]; benzyloxycarbonyl-Gly-Gly-Leu + H2O -> ? [Felix 1966]; benzyloxycarbonyl-Gly-Gly-Phe + H2O -> ? [Felix 1966]; benzyloxycarbonyl-Gly-Leu + H2O -> ? [Felix 1966]; Benzyloxycarbonyl-Gly-Phe-NH2 + H2O -> ? [Felix 1966]; Benzyloxycarbonyl-Leu-Phe-NH2 + H2O -> ? [Felix 1966]; benzyloxycarbonyl-Phe-Leu-NH2 + H2O -> ? [Felix 1966]; the enzyme inactivates leucyl tRNA synthetase in extracts of Sacchacromyces cerevisiae [Larrinoa 1991]; Pbn1p shown as an essential chaperone-like protein in the endoplasmic reticulum of yeast, essential function of the Pbn1 protein for protein processing in the membrane of the endoplasmic reticulum described, requirement for proper folding and stability of a subset of proteins in the endoplasmic reticulum indicated [Subramanian 2006]; protease-knockout strains constructed, processing of vacuolar proteases using a novel cell-surface engineering technique described [Kato 2006]
Activators (+) in Saccharomyces cerevisiae: Urea (stimulates) [Nowak 1989]
Inhibitors (-) in Saccharomyces cerevisiae: PCMB [Nowak 1989, Fujishiro 1980, Felix 1966]; PMSF [Nowak 1989, Kominami 1981a, Fujishiro 1980]; Trypsin inhibitor (inhibitor isolated from potato tuber) [Nowak 1989]; antipain [Kominami 1981a]; Aprotinin (i.e. trasylol, weak) [Kominami 1981a]; chymostatin [Kominami 1981a]; DFP [Kominami 1981a, Felix 1966]; Hg2+ (HgCl2) [Kominami 1981a, Fujishiro 1980]; p-hydroxymercuribenzoate [Kominami 1981a]; Trypsin inhibitor (weak) [Kominami 1981a]; antipain (0.001 mM) [Fujishiro 1980]; chymostatin (0.001 mM) [Fujishiro 1980]; iodoacetamide [Fujishiro 1980]; leupeptin [Fujishiro 1980]; pepstatin [Fujishiro 1980]; Trypsin inhibitor [Fujishiro 1980]; proteinase B inhibitor (proteinase B inhibitor 1 and 2 are polypeptides of 8500 Da) [Maier 1979]; proteinase B inhibitor purification [Holzer 1975]; iodoacetate [Felix 1966]; proteinase B is difficult to detect unless the firmly bound inhibitor is previously inactivated. Procedure to unmask proteinase B activity by trypsin treatment [Schwencke 1981]; Ag+ [Lenney 1967]; Cu2+ [Lenney 1967]; Hg2+ (fully reversed by Cys) [Lenney 1967]; PCMB (inhibition is partly reversed by Cys) [Lenney 1967]; inhibition by turkey egg white fraction II-T [Campbell 1995]
KM in Saccharomyces cerevisiae: 0.1 mM for benzoyl-Tyr ethyl ester [Kominami 1981b]; 0.8 mM for Acetyl-Tyr ethyl ester [Kominami 1981b]
kcat in Saccharomyces cerevisiae: 2.1 s-1 for benzoyl-Tyr ethyl ester [Kominami 1981b]; 9.6 s-1 for Acetyl-Tyr ethyl ester [Kominami 1981b]
Specific activity in Saccharomyces cerevisiae: 14.3 µmol/min/mg [Fujishiro 1980]; 11.6 µmol/min/mg [Sanada 1979]; processing activities of transient proteins of the endoplasmic reticulum indicated, depletion of Pbn1p abrogates processing of precursor proteins of the endoplasmic reticulum but not global exit from the endoplasmic reticulum, significant increase in the unfolded protein response pathway observed indicating defects in protein folding in the endoplasmic reticulum [Subramanian 2006]; processing of different vacuolar proteases by using protease B-knockout strains indicated [Kato 2006]
Function in Saccharomyces cerevisiae: physiological function (deletion of the rim101 gene involved in sporulation control results in upregulation of the PRB1 gene leading to higher levels of proteinase B activity. Increase in proteinase B activity results in severely compromised stability of some proteins such as Slt2p or Chs4p) [Perez 2010]
Localisation in Saccharomyces cerevisiae: vacuole [Kominami 1981a, Hirsch.H.H.; Schiffer 1992, Rupp 1995, Nebes 1991]; 80% or more of the proteinase in the yeast cell is in the zymogen form and seems to be particle-bound [Lenney 1967]; vacuole (lysosome-like vacuole) [Moehle 1987]; endoplasmic reticulum (membrane, type I glycoprotein) [Subramanian 2006]; vacuole (vacuolar proenzyme) [Kato 2006]
Post-translational modification in Saccharomyces cerevisiae: side-chain modification (contains 8-9% neutral sugars and 1.5% amino sugars) [Kominami 1981a]; side-chain modification (Asn-linked glycosylation) [Moehle 1987]; proteolytic modification (the proteinase B precursor is glycosylated and proteolytically processed at least three times before mature enzyme is formed. The precursor is autocatalytically cleaved to yield the NH2 terminus and the COOH terminus of the mature enzyme. The pro region plays an essential role in the proteolytic processing of the enzyme) [Nebes 1991]
Variants in Saccharomyces cerevisiae: mutation in the active site of the vacuolar serine proteinase yscB abolishes proteolytic maturation of its 73000 Da precursor to the 41500 Da pro-enzyme and a newly detected 41000 Da peptide [Hirsch.H.H.; Schiffer 1992]
Subunits in Saccharomyces cerevisiae: monomer [Nowak 1989]; x * 33000, SDS-PAGE [Kominami 1981a]; monomer (x * 43000, SDS-PAGE) [Looze 1979]; monomer (1 * 32000, SDS-PAGE) [Sanada 1979]; monomer 1 * 33000, SDS-PAGE [Campbell 1995]; x * 69619, calculation from nucleotide sequence [Moehle 1987]
Molecular weight in Saccharomyces cerevisiae: 34000 Da (gel filtration) [Nowak 1989]; 33000 Da (x * 33000, SDS-PAGE) [Kominami 1981a]; 33700 Da (equilibroum sedimentation) [Kominami 1981a]; 43000 Da (non-denaturing PAGE) [Maier 1979]; 43000 Da (x * 43000, SDS-PAGE) [Looze 1979]; 30700 Da (gel filtration) [Sanada 1979]; 31000 Da (equilibrium sedimentation) [Sanada 1979]; 32000 Da (1 * 32000, SDS-PAGE) [Sanada 1979]; 73000 Da (gel filtration) [Lenney 1967]; 33000 1 * 33000, SDS-PAGE [Campbell 1995]; 69619 Da (x * 69619, calculation from nucleotide sequence) [Moehle 1987]
pH optimum in Saccharomyces cerevisiae: 6.5-7.5 (hydrolysis of nitrated casein, in presence of 4 M urea) [Nowak 1989]; 6.5-9.8 (hydrolysis of nitrated casein, in absence of urea) [Nowak 1989]; 7 (azocoll) [Fujishiro 1980]; 6-6.2 (hydrolysis of benzyloxycarbonyl-Gly-Leu) [Felix 1966]
Thermal stability in Saccharomyces cerevisiae: 25 °C (30 min, no loss of activity) [Sanada 1979]; 37 °C (15 min, 50% loss of activity) [Sanada 1979]
Stability in Saccharomyces cerevisiae: freezing and thawing has no effect [Nowak 1989]; freezing and thawing in absence of glycerol results in total loss of activity [Kominami 1981a]; HgCl2, 10 mM, stabilizes during purification [Kominami 1981a]; 0.5% gelatin stabilizes [Lenney 1967]; mature proteinase yscB is not stable in absence of proteinase yscA. The wild-type like conformation of proteolytically inactive mutant proteinase yscA proteins stabilizes mature proteinase yscB and thus enables continuous maturation of pro-proteinase yscB by active proteinase yscB [Rupp 1995]; without glycerol, rapid loss of activity due to autolysis [Campbell 1995]
Storage in Saccharomyces cerevisiae: -20°C, stable for several months [Nowak 1989]; -20°C, 20% glycerol, 0.1 mM HgCl2, stable for 2 months [Kominami 1981a]
Cloning in Saccharomyces cerevisiae: generation of a yeast strain with PBN1 under control of the GAL promoter and of strains depleted of Pbn1p, transformation of Saccaromyces BJ 5410 with the PBN1 gene to generate the pGAL-HA-PBN1 strain BJ 10242, properties of strain BJ 10242 by processing activities of transient proteins of the endoplasmic reticulum indicated [Subramanian 2006]; expressed in Escherichia coli DH5-alpha, generation and transformation of protease B-knockout strain of Saccaromyces termed MT8-1/delta-PrB described [Kato 2006]
Purification in Saccharomyces cerevisiae: large scale [Kominami 1981a]; rapid [Maier 1979]; gel filtration [Subramanian 2006, Kato 2006]
Application in Saccharomyces cerevisiae: synthesis (high-level production of human mechano-growth factor in Saccharomyces cerevisiae is interfered by proteinase B. Expression of mechano-growth factor in a proteinase B deletion mutant results in a fivefold increase of yield) [Morozkina 2010]; synthesis (much stricter experimental protocols than those routinely used are necessary to prevent the artefactual interpretation of protein levels in strains or conditions that increase proteinase B activity. Stability of some proteins, such as Slt2p or Chs4p, but not others, is severely compromised in the rim101 mutant due to the upregulation of the PRB1 gene. Proteolytic degradation during protein processing can be almost completely prevented by an overdose of subtilisin-like protease inhibitors, such as PMSF, or by avoiding cell freezing) [Perez 2010]
Names used in Saccharomyces cerevisiae: Proteinase B [Subramanian 2006, Kato 2006]; PRB1 [Perez 2010]

Protein in Debaryomyces hansenii: studied in [Bolumar 2005]
Substrates and products in Debaryomyces hansenii: muscle sarcoplasmic protein + H2O -> ? [Bolumar 2005]; N-succinyl-L-Leu-L-Tyr-7-amido-4-methylcoumarin + H2O -> ? [Bolumar 2005]
Inhibitors (-) in Debaryomyces hansenii: 3,4-dichloroisocoumarin [Bolumar 2005]; presence of endogenous inhibitor, inhibitory activity is lost after 20 h at 25°C [Bolumar 2005]
KM in Debaryomyces hansenii: 1.79 mM for N-succinyl-L-Leu-L-Tyr-7-amido-4-methylcoumarin [Bolumar 2005]
Subunits in Debaryomyces hansenii: x * 30000, SDS-PAGE [Bolumar 2005]
Molecular weight in Debaryomyces hansenii: 30000 Da (x * 30000, SDS-PAGE) [Bolumar 2005]
pH optimum in Debaryomyces hansenii: 8 [Bolumar 2005]
pH range in Debaryomyces hansenii: 6-12 [Bolumar 2005]

Protein in Saccharomyces cerevisiae BJ 5410: PBN1 (P25580) (Pbn1p, encoded by the PBN1 gene; BJ 5410) [Subramanian 2006]
Substrates and products in Saccharomyces cerevisiae BJ 5410: Pbn1p shown as an essential chaperone-like protein in the endoplasmic reticulum of yeast, essential function of the Pbn1 protein for protein processing in the membrane of the endoplasmic reticulum described, requirement for proper folding and stability of a subset of proteins in the endoplasmic reticulum indicated [Subramanian 2006]

Protein in Saccharomyces cerevisiae MT8-1: cerevisin precursor, vacuolar protease B, encoded by the PRB1 gene; after disruption of proteinase B termed MT8-1/delta-PrB [Kato 2006]
Substrates and products in Saccharomyces cerevisiae MT8-1: protease-knockout strains constructed, processing of vacuolar proteases using a novel cell-surface engineering technique described [Kato 2006]

References:
[Nowak 1989] Nowak, J.; Tsai, H. Purification and properties of three endopeptidases from baker's yeast (1989), Can. J. Microbiol., 35, 295-303.
[Kominami 1981a] Kominami, E.; Hoffschulte, H.; Holzer, H. Purification and properties of proteinase B from yeast (1981), Biochim. Biophys. Acta, 661, 124-135.
[Kominami 1981b] Kominami, E.; Hoffschulte, H.; Leuschel, L.; Maier, K.; Holzer, H. The substrate specificity of proteinase B from baker's yeast (1981), Biochim. Biophys. Acta, 661, 136-141.
[Fujishiro 1980] Fujishiro, K.; Sanada, Y.; Tanaka, H.; Katunuma, N. Purification and characterization of yeast protease B (1980), J. Biochem., 87, 1321-1326.
[Maier 1979] Maier, K.; Muller, H.; Holzer, H. Purification and molecular characterization of two inhibitors of yeast proteinase B (1979), J. Biol. Chem., 254, 8491-8497.
[Looze 1979] Looze, Y.; Gillet, L.; Deconinck, M.; Couteaux, B.; Polastro, E.; Leonis, J. Protease B from Saccharomyces cerevisiae. Purification and characterization (1979), Int. J. Pept. Protein Res., 13, 253-259.
[Sanada 1979] Sanada, Y.; Fujishiro, K.; Tanaka, H.; Katunuma, N. Isolation and characterization of yeast protease B (1979), Biochem. Biophys. Res. Commun., 86, 815-821.
[Holzer 1975] Holzer, H. Chemistry and biology of macromolecular inhibitors from yeast acting on proteinases A and B, and carboxypeptidase Y (1975), Adv. Enzyme Regul., 13, 125-134.
[Felix 1966] Felix, F.; Brouillet, N. Purification et proprietes de deux peptidases de levure de brasserie (1966), Biochim. Biophys. Acta, 122, 127-144.
[Schwencke 1981] Schwencke, J. Measurement of proteinase B activity in crude yeast extracts: a novel procedure of activation using pepsin (1981), Anal. Biochem., 118, 315-321.
[Lenney 1967] Lenney, J.F.; Dalbec, J.M. Purification and properties of two proteinases from Saccharomyces cerevisiae (1967), Arch. Biochem. Biophys., 120, 42-48.
[Hirsch.H.H.; Schiffer 1992] Hirsch.H.H.; Schiffer, H.H.; Muller, H.; Wolf, D.H. Biogenesis of the yeast vacuole (lysosome). Mutation in the active site of the vacuolar serine proteinase yscB abolishes proteolytic maturation of its 73-kDa precursor to the 41-5-kDa pro-enzyme and a newly detected 41-kDa peptide (1992), Eur. J. Biochem., 203, 641-653.
[Rupp 1995] Rupp, S.; Wolf, D.H. Biogenesis of the yeast vacuole (lysosome). The use of active-site mutants of proteinase yscA to determine the necessity of the enzyme for vacuolar proteinase maturation and proteinase yscB stability (1995), Eur. J. Biochem., 231, 115-125.
[Larrinoa 1991] Larrinoa, I.F.; Heredia, C.F. Yeast proteinase yscb inactivates the leucyl tRNA synthetase in extracts of Saccharomyces cerevisiae (1991), Biochim. Biophys. Acta, 1073, 502-508.
[Campbell 1995] Campbell, A.A.; Slaughter, J.C.; Sturgeon, R.J. Inhibition of proteinase B and stabilisation of malate dehydrogenase in extracts of the yeast Saccharomyces cerevisiae by turkey egg white fraction II-T (1995), J. Gen. Appl. Microbiol., 41, 449-453.
[Moehle 1987] Moehle, C.M.; Tizard, R.; Lemmon, S.K.; Smart, J.; Jones, E.W. Protease B of the lysosomelike vacuole of the yeast Saccharomyces cerevisiae is homologous to the subtilisin family of serine proteases (1987), Mol. Cell. Biol., 7, 4390-4399.
[Nebes 1991] Nebes, V.L.; Jones, E.W. Activation of the proteinase B precursor of the yeast Saccharomyces cerevisiae by autocatalysis and by an internal sequence (1991), J. Biol. Chem., 266, 22851-22857.
[Bolumar 2005] Bolumar, T.; Sanz, Y.; Aristoy, M.C.; Toldra, F. Protease B from Debaryomyces hansenii: purification and biochemical properties (2005), Int. J. Food Microbiol., 98, 167-177.
[Subramanian 2006] Subramanian, S.; Woolford, C.A.; Drill, E.; Lu, M.; Jones, E.W. Pbn1p: an essential endoplasmic reticulum membrane protein required for protein processing in the endoplasmic reticulum of budding yeast (2006), Proc. Natl. Acad. Sci. USA, 103, 939-944.
[Kato 2006] Kato, M.; Kuzuhara, Y.; Maeda, H.; Shiraga, S.; Ueda, M. Analysis of a processing system for proteases using yeast cell surface engineering: conversion of precursor of proteinase A to active proteinase A (2006), Appl. Microbiol. Biotechnol., 72, 1229-1237.
[Morozkina 2010] Morozkina, E.V.; Marchenko, A.N.; Keruchenko, J.S.; Keruchenko, I.D.; Khotchenkov, V.P.; Popov, V.O.; Benevolensky, S.V. Proteinase B disruption is required for high level production of human mechano-growth factor in Saccharomyces cerevisiae (2010), J. Mol. Microbiol. Biotechnol., 18, 188-194.
[Perez 2010] Perez, J.; Gomez, A.; Roncero, C. Upregulation of the PRB1 gene in the Saccharomyces cerevisiae rim101Delta mutant produces proteolytic artefacts that differentially affect some proteins (2010), Yeast, 27, 575-581.